Organism: Burkholderia cenocepacia (strain HI2424)

Sub-pathway: L-leucine from 3-methyl-2-oxobutanoate
Step 1 of 4: 2-isopropylmalate synthase, gene leuA (Bcen2424_2259), UniProt A0K933, EC 2.3.3.13
  3-methyl-2-oxobutanoate + acetyl-CoA + H2O = (2S)-2-isopropylmalate + CoA + H(+) [RHEA:21524]
  Cofactors: Mn(2+)
  Location: Cytoplasm
  Evidence for the pathway: by sequence model
Step 2 of 4: 3-isopropylmalate dehydratase large subunit, gene leuC (Bcen2424_3949), UniProt A0AZ60, EC 4.2.1.33
  (2R,3S)-3-isopropylmalate = (2S)-2-isopropylmalate [RHEA:32287]
  Cofactors: [4Fe-4S] cluster
  Evidence for the pathway: by sequence model

Pathway: L-leucine biosynthesis (amino-acid biosynthesis) in Burkholderia cenocepacia (strain HI2424).
